beta-lactamase (Class B1) (EC 3.5.2.6): catalytic mechanism

Beta-lactamase is a key enzyme in antibiotic resistance, catalysing the cleavage of the essential beta-lactam ring structure in penicillin and cephalosporinase type antibiotics. Substrate specificity varies considerably within the beta-lactamases, with some enzymes preferring penicillins and some cephalosporins.
Reference protein: Metallo-beta-lactamase type 2, blm (P04190) of Bacillus cereus
Reaction: beta-lactam (CHEBI:35627) + water (CHEBI:15377) => substituted beta-amino acids (CHEBI:33705)

Catalytic residues:
- Asp120 (Asp90 in PDB 1bc2 chain A, CATH 3.60.15.10): hydrogen bond acceptor, hydrogen bond donor, proton acceptor, proton donor
- Asn210 (Asn180 in PDB 1bc2 chain A, CATH 3.60.15.10): electrostatic stabiliser, hydrogen bond donor
- His116 (His86 in PDB 1bc2 chain A, CATH 3.60.15.10): metal ligand
- His179 (His149 in PDB 1bc2 chain A, CATH 3.60.15.10): metal ligand
- His118 (His88 in PDB 1bc2 chain A, CATH 3.60.15.10): metal ligand

Mechanism proposal 1 (rating 3 of 3): This entry describes the monometallic mechanism where the zinc ion is bound in the His3 site. Here the zinc activated water initiates the reaction, Asp90 deprotonates the OH of the tetrahedral intermediate and finally, the intermediate collapses, with the nitrogen group re-protonating from Asp90. The active site starting state is regenerated from bulk solvent, the zinc activates the water to re-form the initiating hydroxide ion (not shown).
Step 1. The Zinc-activated water initiates a nucleophilic attack on the carbonyl carbon of the beta-lactam ring in an addition reaction.
Step 2. Asp90 deprotonates the hydroxyl group of the added water.
Step 3. The oxyanion formed from the initial attack performs an elimination reaction, breaking the C-N bond, the nitrogen of which deprotonates the Asp90.
Chemical components: bimolecular nucleophilic addition, unimolecular elimination by the conjugate base, overall reactant used, intermediate formation, proton transfer
References: Metallo-β-lactamase: structure and mechanism (PMID:10508665); A Metallo-β-lactamase Enzyme in Action: Crystal Structures of the Monozinc Carbapenemase CphA and its Complex with Biapenem (PMID:15588826); doi:10.1107/s0907444997010627; doi:10.1042/bj3310703; The Mechanisms of Catalysis by Metallo -Lactamases (PMID:18551183)
